Data on one enzyme class from the literature (BRENDA) (part 4 of 6)

Thykaer, J.; Rueksomtawin, K.; Noorman, H.; Nielsen, J. NADPH-dependent glutamate dehydrogenase in Penicillium chrysogenum is involved in regulation of beta-lactam production (2008), Microbiology, 154, 1242-1250.
Organisms: Penicillium chrysogenum, Penicillium chrysogenum DS12975
Substrates and products: L-glutamate + H2O + NADP+ -> 2-oxoglutarate + NH3 + NADPH [Penicillium chrysogenum, Penicillium chrysogenum DS12975]
Cofactors: NADP+ [Penicillium chrysogenum]
Variants: disruption of the NADPH-dependent glutamate dehydrogenase gene leads to decreased beta-lactam production [Penicillium chrysogenum]

Souza, S.L.; Gennari, S.M.; Richtzenhain, L.J.; Pena, H.F.; Funada, M.R.; Cortez, A.; Gregori, F.; Soares, R.M. Molecular identification of Giardia duodenalis isolates from humans, dogs, cats and cattle from the state of Sao Paulo, Brazil, by sequence analysis of fragments of glutamate dehydrogenase (gdh) coding gene (2007), Vet. Parasitol., 149, 258-264.
Organisms: Giardia intestinalis
Substrates and products: L-glutamate + H2O + NADP+ -> 2-oxoglutarate + NH3 + NADPH
Cofactors: NADP+

Joshi, C.V.; Ghormade, V.; Kunde, P.; Kulkarni, P.; Mamgain, H.; Bhat, S.; Paknikar, K.M.; Deshpande, M.V. Flocculation of dimorphic yeast Benjaminiella poitrasii is altered by modulation of NAD-glutamate dehydrogenase (2009), Biores. Technol., 101, 1393-1395.
Organisms: Benjaminiella poitrasii
Substrates and products: 2-oxoglutarate + NADPH + NH3 -> L-glutamate + NADP+ + H2O
Inhibitors (-): isophthalic acid
pH optimum: 8 (assay at)

Choi, M.M.; Kim, E.A.; Huh, J.W.; Choi, S.Y.; Cho, S.W.; Yang, S.J. Small-interfering-RNA-mediated silencing of human glutamate dehydrogenase induces apoptosis in neuroblastoma cells (2008), Biotechnol. Appl. Biochem., 51, 107-110.
Organisms: Homo sapiens
Cofactors: cofactor specificity not mentioned
Function: physiological function (to test the effect of decreased hGDH expression, small interfering hGDH RNAs are expressed intracellularly in BE(2)C human neuroblastoma cells. hGDH mRNA knockdown is confirmed by immunoblotting and RT-PCR. TUNEL and DNA fragmentation assays 48 h after transfection reveal that inhibition of hGDH expression induces cellular apoptosis and activates phospho-ERK1/2 (phospho-extracellular-signal-regulated kinase 1/2))
Source tissue: neuroblastoma cell line (BE(2)C neuroblastoma cells)

Choudhury, R.; Noor, S.; Varadarajalu, L.; Punekar, N. Delineation of an in vivo inhibitor for Aspergillus glutamate dehydrogenase (2008), Enzyme Microb. Technol., 42, 151-159.
Organisms: Aspergillus niger
Substrates and products: 2-oxoglutarate + NH4+ + NADPH -> L-glutamate + NADP+
Cofactors: NADPH
Inhibitors (-): 2,4-pyridinedicarboxylate (inhibits less efficiently); 2-Methyleneglutarate; dimethyl ester of isophthalic acid (dimethyl ester of isophthalate (DMIP), but not isophthalate, inhibits Aspergillus niger growth on agar as well as in liquid culture. This is ascribed to the inability of isophthalate to enter fungal mycelia. Dimethyl ester of isophthalic acid is hydrolysed intracellularly to isophthalate. Subsequent to DMIP addition, intracellular isophthalate can be demonstrated. Addition of NH4+ to DMIP-treated Aspergillus niger mycelia results in intensive vacuolation, retraction of cytoplasm and autolysis); isophthalate (potent in vitro inhibitor)
pH optimum: 8 (assay at)
Temperature optimum: 28 °C (assay at)
Application: molecular biology (results implicate glutamate dehydrogenase and NADP-GDH in particular, as a key target of in vivo isophthalate inhibition during ammonium assimilation)

Thykaer, J.; Rueksomtawin, K.; Noorman, H.; Nielsen, J. Disruption of the NADPH-dependent glutamate dehydrogenase affects the morphology of two industrial strains of Penicillium chrysogenum (2009), J. Biotechnol., 139, 280-282.
Organisms: Penicillium chrysogenum
Cofactors: NADPH
Function: malfunction (two industrial strains of Penicillium chrysogenum a penicillin (PC-pen)- and a cephalosporin producing (PC-ceph) are used in which the NADPH-dependent GDH is deleted by replacing 0.8 kb of the C-terminus of the gdhA gene with the hygromyin B resistance marker, resulting in PC-pen-DELTAgdhA and PC-ceph-DELTAgdhA. The two strains are isogenic except for the insertion of the Streptomyces clavuligerus expandase gene into the genome of PC-ceph. It is shown that this genetic modification results in a radical change in morphology)

Vamsee-Krishna, C.; Phale, P.S. Carbon source-dependent modulation of NADP-glutamate dehydrogenases in isophthalate-degrading Pseudomonas aeruginosa strain PP4, Pseudomonas strain PPD and Acinetobacter lwoffii strain ISP4 (2008), Microbiology, 154, 3329-3337.
Organisms: Acinetobacter lwoffii, Pseudomonas aeruginosa
Inhibitors (-): isophthalate [Acinetobacter lwoffii, Pseudomonas aeruginosa]
Specific activity: late-exponential-phase cells are used for this study since they show a higher activity of GDH compared with early exponential-phase cells [Pseudomonas aeruginosa, Acinetobacter lwoffii]
Function: physiological function (carbon source-dependent modulation of different forms of NADP-GDH in bacterial strains Acinetobacter lwoffii strain ISP4, Pseudomonas aeruginosa strain PP4 and Pseudomonas strain PPD) [Pseudomonas aeruginosa]; physiological function (carbon source-dependent modulation of different forms of NADP-GDH in bacterial strains Acinetobacter lwoffii strain ISP4, Pseudomonas aeruginosa strain PP4 and Pseudomonas strain PPD. Time-dependent changes in the activity of NADP-GDH at 60°C are analysed: GDHI from isophthalate- and mHB-grown cells retain 70% and 90% of its activity, respectively) [Pseudomonas aeruginosa]; physiological function (carbon source-dependent modulation of different forms of NADP-GDH in bacterial strains Acinetobacter lwoffii strain ISP4, Pseudomonas aeruginosa strain PP4 and Pseudomonas strain PPD. Time-dependent changes in the activity of NADP-GDH at 60°C are analysed: In Pseudomonas aeruginosa strain PPD, isophthalate-, glucose-, 2YT- or mHB-grown cells retain 100% of the activity of NADP-GDH, while PPD cells grown on pHB and benzoate show 25% and 40% loss of activity) [Pseudomonas aeruginosa]; physiological function (carbon source-dependent modulation of different forms of NADP-GDH in bacterial strains Acinetobacter lwoffii strain ISP4, Pseudomonas aeruginosa strain PP4 and Pseudomonas strain PPD. Time-dependent changes in the activity of NADP-GDH at 60°C are analysed: isophthalate-, glucose-, 2YT- or mHB-grown cells retain 100% of the activity of NADP-GDH) [Acinetobacter lwoffii]
pH optimum: 8.5 (assay at) [Pseudomonas aeruginosa, Acinetobacter lwoffii]
Thermal stability: time-dependent changes in the activity of NADP-GDH at 60°C are analysed: GDHII loses activity completely within 10 min [Pseudomonas aeruginosa]

Rodriguez-Saiz, M.; Godio, R.P.; Alvarez, V.; de la Fuente, J.L.; Martin, J.F.; Barredo, J.L. The NADP-dependent glutamate dehydrogenase gene from the astaxanthin producer Xanthophyllomyces dendrorhous: use of its promoter for controlled gene expression (2009), Mol. Biotechnol., 41, 165-172.
Organisms: Phaffia rhodozyma
Molecular weight: 49000 Da (predicted from cDNA)
Cloning: expressed in Escherichia coli
Application: molecular biology (promoter of GDH from Xanthophyllomyces dendrorhous is shown to be a valuable tool for controlled gene expression in Basidiomycetes)

Choudhury, R.; Punekar, N.S. Aspergillus terreus NADP-glutamate dehydrogenase is kinetically distinct from the allosteric enzyme of other Aspergilli (2009), Mycol. Res., 113, 1121-1126.
Organisms: Aspergillus niger, Aspergillus terreus
Substrates and products: 2-oxoglutarate + NH4+ + NADPH -> L-glutamate + NADP+ [Aspergillus niger, Aspergillus terreus]
Cofactors: NADPH (specifically used) [Aspergillus niger, Aspergillus terreus]
Metals and ions: Mg2+ [Aspergillus terreus]; Zn2+ (forward reaction of GDH from Aspergillus terreus is 80% inhibited by 5 mM ZnCl2) [Aspergillus terreus]
Activators (+): ATP (30% stimulation in the presence of 2 mM Mg2+) [Aspergillus terreus]; GDP (30% stimulation in the presence of 2 mM Mg2+) [Aspergillus terreus]; GTP (30% stimulation in the presence of 2 mM Mg2+) [Aspergillus terreus]
Inhibitors (-): 2,4-pyridinedicarboxylate (weak inhibitor) [Aspergillus terreus]; 2-Methyleneglutarate (weak inhibitor) [Aspergillus terreus]; isophthalate (weak inhibitor) [Aspergillus terreus]; NH4+ (inhibits the oxidative deamination activity as a product, inhibition is non-competitive with respect to L-glutamate) [Aspergillus terreus]
Ki: 0.17 mM for NH4+ [Aspergillus terreus]
KM: 0.011 mM for NADPH (28°C) [Aspergillus niger]; 0.017 mM for NADP+ (28°C) [Aspergillus niger]; 0.045 mM for NADP+ (28°C) [Aspergillus terreus]; 0.055 mM for NADPH (28°C) [Aspergillus terreus]; 0.95 mM for NH4+ (28°C) [Aspergillus terreus]; 1.05 mM for NH4+ (28°C) [Aspergillus niger]; 4.78 mM for 2-oxoglutarate (28°C) [Aspergillus niger]; 6 mM for 2-oxoglutarate (28°C) [Aspergillus terreus]; 24.1 mM for L-glutamate (28°C) [Aspergillus terreus]; 34.6 mM for L-glutamate (28°C) [Aspergillus niger]
Subunits: hexamer [Aspergillus niger]; hexamer (6 x 50000, SDS-PAGE) [Aspergillus terreus]
Molecular weight: 50000 Da (SDS-PAGE) [Aspergillus terreus]; 350000 Da (FPLC on a Superdex G-75 column) [Aspergillus terreus]
pH optimum: 8 (reductive amination) [Aspergillus terreus]; 9.5 (oxidative deamination) [Aspergillus terreus]
Temperature optimum: 28 °C (assay at) [Aspergillus niger, Aspergillus terreus]
Stability: after incubation with chymotrypsin enzyme loses 50% activity within 30 min and a combination of 2-oxoglutarate and NADP+ affords near complete protection against chymotrypsin [Aspergillus niger]; Aspergillus terreus NADP-GDH remains fully active even after 2 h of incubation with chymotrypsin [Aspergillus terreus]
Purification: purified to homogeneity using novel reactive dye-affinity resins [Aspergillus niger, Aspergillus terreus]

Qiu, X.; Xie, W.; Lian, X.; Zhang, Q. Molecular analyses of the rice glutamate dehydrogenase gene family and their response to nitrogen and phosphorous deprivation (2009), Plant Cell Rep., 28, 1115-1126.
Organisms: Oryza sativa
Cofactors: NADPH (OsGDH4 gene contains an NADPH-specific motif)
Source tissue: ubiquitously expressed in various tissues

Sharkey, M.A.; Engel, P.C. Modular coenzyme specificity: a domain-swopped chimera of glutamate dehydrogenase (2009), Proteins, 77, 268-278.
Organisms: Escherichia coli
Substrates and products: 2-oxoglutarate + NADPH + NH3 <=> L-glutamate + NADP+ + H2O; 2-oxoglutarate + NH4+ + NADPH -> L-glutamate + NADP+; L-glutamate + H2O + NADP+ <=> 2-oxoglutarate + NH3 + NADPH
Cofactors: NADPH (preferred coenzyme compared to NADH)
KM: 0.018 mM for NADP+ (wild-type EcGDH, Vmax: 45.6 micromol/min/mg, pH 8.0, 25°C); 0.06 mM for NADPH (wild-type EcGDH, Vmax: 503 micromol/min/mg, pH 8.0, 25°C); 0.163 mM for NADP+ (chimeric protein CEC consisting of the substrate-binding domain of CsGDH and the coenzyme-binding domain of Escherichia coli GDH, Vmax: 80.8 micromol/min/mg, pH 8.0, 25°C); 0.51 mM for NADPH (chimeric protein CEC consisting of the substrate-binding domain of CsGDH and the coenzyme-binding domain of Escherichia coli GDH, Vmax: 2180 micromol/min/mg, pH 8.0, 25°C); 0.68 mM for 2-oxoglutarate (wild-type EcGDH, Vmax: 464 micromol/min/mg, pH 8.0, 25°C); 2.3 mM for L-glutamate (wild-type EcGDH, Vmax: 37.9 micromol/min/mg, pH 8.0, 25°C); 2.5-3 mM for NH4+ (wild-type EcGDH, Vmax: 298 micromol/min/mg, pH 8.0, 25°C); 285 mM for 2-oxoglutarate (chimeric protein CEC consisting of the substrate-binding domain of CsGDH and the coenzyme-binding domain of Escherichia coli GDH, 781 mM NH4Cl, Vmax: 2260 micromol/min/mg, pH 8.0, 25°C); 304 mM for NH4+ (chimeric protein CEC consisting of the substrate-binding domain of CsGDH and the coenzyme-binding domain of Escherichia coli GDH, Vmax: 1960 micromol/min/mg, pH 8.0, 25°C); 606 mM for 2-oxoglutarate (chimeric protein CEC consisting of the substrate-binding domain of CsGDH and the coenzyme-binding domain of Escherichia coli GDH, 1800 mM NH4Cl, Vmax: 200 micromol/min/mg, pH 8.0, 25°C); 1349 mM for L-glutamate (chimeric protein CEC consisting of the substrate-binding domain of CsGDH and the coenzyme-binding domain of Escherichia coli GDH, Vmax: 121.9 micromol/min/mg, pH 8.0, 25°C)
Specific activity: 0.33 µmol/min/mg (wild-type EcGDH using NAD+ as coenzyme); 0.49 µmol/min/mg (chimeric protein CEC consisting of the substrate-binding domain of CsGDH and the coenzyme-binding domain of Escherichia coli GDH using NAD+ as coenzyme); 58 µmol/min/mg (chimeric protein CEC consisting of the substrate-binding domain of CsGDH and the coenzyme-binding domain of Escherichia coli GDH using NADP+ as coenzyme); 63 µmol/min/mg (wild-type EcGDH using NADP+ as coenzyme)
Variants: an active chimera (CEC) consisting of the substrate-binding domain (domain I) of CsGDH and the coenzyme-binding domain (domain II) of Escherichia coli GDH is generated. Kinetic constants of chimeric protein: Km values for substrates L-glutamate, 2-oxoglutarate, NH4Cl highly increased compared to wild-type, Vmax values also highly increased compared to wild-type. The CEC chimera, like Escherichia coli GDH, has a marked preference for NADP(H) as coenzyme. selectivity for the phosphorylated coenzyme does indeed reside solely in domain II. Positive cooperativity toward L-glutamate, characteristic of wild-type CsGDH, retains with domain I. Although glutamate cooperativity occurs only at higher pH values in the wild-tpye CsGDH, the chimeric protein shows it over the full pH range explored. The chimera is capable of catalyzing severalfold higher reaction rates (Vmax) in both directions than either of the parent enzymes from which it is constructed
Subunits: hexamer (native PAGE)
pH optimum: 8 (assay at)
Temperature optimum: 25 °C (assay at)
Cloning: expressed in Escherichia coli
Purification: using dye-affintiy chromatography and anion-exchange chromatography

Harper, C.J.; Hayward, D.; Kidd, M.; Wiid, I.; van Helden, P. Glutamate dehydrogenase and glutamine synthetase are regulated in response to nitrogen availability in Myocbacterium smegmatis (2010), BMC Microbiol., 10, 138.
Organisms: Mycolicibacterium smegmatis
Natural substrates and products: L-glutamate + H2O + NADP+ <=> 2-oxoglutarate + NH3 + NADPH + H+ (reaction cycle, specificities of forward and reverse reactions, overview)
Substrates and products: L-glutamate + H2O + NADP+ <=> 2-oxoglutarate + NH3 + NADPH + H+ (reaction cycle, overview)
Cofactors: NADP+ (specific for); NADPH (specific for)
Function: metabolism (NADP+-GDH is involved in nitrogen assimilation due to a constitutive aminating activity, specific activity of the aminating NADP+-GDH reaction is independent of nitrogen availability, it does not change significantly in response to prolonged exposure to nitrogen limitation, in contrast to the deaminating activity, which is 2fold increased exposed to ammonium starvation conditions. The deaminating reaction changes in response to varying ammonium concentrations and is regulated in response to nitrogen availability. NADP+-GDH is not regulated on the transcriptional level. The enzyme is invovled in the additional nitrogen assimilatory pathway via glutamate dehydrogenase, GDH, regulation of NADP+-GDH specific activity, overview)
Expression: up-regulated (enzyme expression is upregulated under N2-starvation, overview)
Cloning: gene msmeg_5442, semi-quantitative real-time PCR expression analysis

De Angelis, M.; Calasso, M.; Di Cagno, R.; Siragusa, S.; Minervini, F.; Gobbetti, M. NADP-glutamate dehydrogenase activity in nonstarter lactic acid bacteria: effects of temperature, pH and NaCl on enzyme activity and expression (2010), J. Appl. Microbiol., 109, 1763-1774.
Organisms: Lactiplantibacillus plantarum, Lactiplantibacillus plantarum DPPMA49
Natural substrates and products: L-glutamate + H2O + NADP+ <=> 2-oxoglutarate + NH3 + NADPH + H+ [Lactiplantibacillus plantarum, Lactiplantibacillus plantarum DPPMA49]
Cofactors: NADP+ [Lactiplantibacillus plantarum]; NADPH [Lactiplantibacillus plantarum]
Specific activity: 5.64 µmol/min/mg (strain DPPMA49, pH 8.0, 37°C, comparison to activity in diverse other DPPMA strains of Lactobacillus plantarum and to other Lactobacilli, overview) [Lactiplantibacillus plantarum]
Expression: down-regulated (GDH expression of strain DPPMA49 is downregulated by temperature below 13°C, expression analysis) [Lactiplantibacillus plantarum]; up-regulated (GDH expression of strain DPPMA49 is upregulated by NaCl at 1.87-5.62%) [Lactiplantibacillus plantarum]
Localisation: cytoplasm [Lactiplantibacillus plantarum]
Source tissue: strain DPPMA49 shows the highest NADP-GDH activity under temperature, pH and NaCl values found during cheese ripening. Enzyme production conditions and activity profiles, overview [Lactiplantibacillus plantarum]
pH optimum: 5.5 (strain DPPMA49 shows highest enzyme activity under condition 13°C, pH 5.5, NaCl 5.62%) [Lactiplantibacillus plantarum]
pH range: optimal enzyme production conditions and activity profile, overview [Lactiplantibacillus plantarum]
Temperature optimum: 13 °C (strain DPPMA49 shows highest enzyme activity under condition 13°C, pH 5.5, NaCl 5.62%) [Lactiplantibacillus plantarum]
Temperature range: optimal enzyme production conditions and activity profile, overview [Lactiplantibacillus plantarum]
Cloning: gene gdh, quantitative real-time PCR expression analysis in different cheese cultures [Lactiplantibacillus plantarum]

Vamsee-Krishna, C.; Phale, P.S. Bypassing isophthalate inhibition by modulating glutamate dehydrogenase (GDH): purification and kinetic characterization of NADP-GDHs from isophthalate-degrading Pseudomonas aeruginosa strain PP4 and Acinetobacter lwoffii strain ISP4 (2010), J. Bacteriol., 192, 801-806.
Organisms: Acinetobacter lwoffii, Pseudomonas aeruginosa, Pseudomonas aeruginosa PP4
Natural substrates and products: L-glutamate + H2O + NADP+ <=> 2-oxoglutarate + NH3 + NADPH + H+ [Pseudomonas aeruginosa, Acinetobacter lwoffii, Pseudomonas aeruginosa PP4]; L-glutamate + H2O + NADP+; comment, then products: ISP4 2-oxoglutarate + NH3 + NADPH + H+ [Acinetobacter lwoffii]
Substrates and products: L-glutamate + H2O + NADP+ <=> 2-oxoglutarate + NH3 + NADPH + H+ [Pseudomonas aeruginosa, Acinetobacter lwoffii, Pseudomonas aeruginosa PP4]; L-glutamate + H2O + NADP+ <=> 2-oxoglutarate + NH3 + NADPH + H+ usage of NH4Cl as substrate for the reverse reaction [Pseudomonas aeruginosa, Pseudomonas aeruginosa PP4]; L-glutamate + H2O + NADP+ usage of NH4Cl as substrate for the reverse reaction; products: 2-oxoglutarate + NH3 + NADPH + H+ [Acinetobacter lwoffii]; L-glutamate + H2O + NADP+ <=> ISP4 2-oxoglutarate + NH3 + NADPH + H+ [Acinetobacter lwoffii]; L-glutamate + H2O + NADP+ usage of NH4Cl as substrate for the reverse reaction; products: ISP4 2-oxoglutarate + NH3 + NADPH + H+ [Acinetobacter lwoffii]
Cofactors: NADP+ [Pseudomonas aeruginosa, Acinetobacter lwoffii]; NADPH [Pseudomonas aeruginosa, Acinetobacter lwoffii]
Inhibitors (-): isophthalate a competitive inhibitor of glutamate dehydrogenase, is involved in C and N metabolism [Acinetobacter lwoffii, Pseudomonas aeruginosa]
Source tissue: culture condition:isophthalate-grown cell isophthalate as a sole source of carbon and energy. Strain ISP4 produces a single form of NADP-GDH, GDHI' when it is grown on either isophthalate or rich medium 2YT [Acinetobacter lwoffii]; culture condition:isophthalate-grown cell isophthalate as a sole source of carbon and energy. Strain PP4 shows carbon source-dependent modulation of NADP-GDH. GDHI is produced when cells are grown on isophthalate [Pseudomonas aeruginosa]
Subunits: homohexamer 4 * 43000, isozyme GDHI', SDS-PAGE [Acinetobacter lwoffii]; homotetramer 4 * 43000, isozymes GDHI and GDHII, SDS-PAGE [Pseudomonas aeruginosa]
Molecular weight: 43000 4 * 43000, isozyme GDHI, SDS-PAGE [Acinetobacter lwoffii]; 43000 4 * 43000, isozymes GDHI and GDHII, SDS-PAGE [Pseudomonas aeruginosa]; 170000 isozymes GDHI and GDHII, gel filtration [Pseudomonas aeruginosa]; 250000 isozyme GDHI', gel filtration [Acinetobacter lwoffii]
Storage: 4°C, purified enzyme, stable for about 5 to 6 months without any significant loss of activity [Acinetobacter lwoffii]; 4°C, purified enzymes, stable for about 5 to 6 months without any significant loss of activity [Pseudomonas aeruginosa]
Purification: native GDHI' 142fold from cells grown on isophthalate and 510fold from cells grown on 2YT [Acinetobacter lwoffii]; native isozymes GDHI and GDHII from strain PP4 grown on isophthalate and glucose, respectively. Enzyme yields are better in the presence of 1 mM 2-oxoglutarate, 1 mM EDTA, and 4.35% glycerol. GDHI and GDHII are purified 228fold and 428fold, respectively [Pseudomonas aeruginosa]
KM (mM): kinetic analysis, overview, the isozyme GDHI' shows negative cooperativity with NH4+ substrate, with a decreased affinity for NH4Cl [Acinetobacter lwoffii]; kinetic analysis, overview, the isozymes show negative cooperativity with NH4+ substrate, with a decreased affinity for NH4Cl [Pseudomonas aeruginosa]
Organism: NADPH-GDH isozymes GDHI, GDHII, and GDHI' []
pH Optimum: 8 8.5 reverse reaction, assay at [Pseudomonas aeruginosa, Acinetobacter lwoffii]; 9.5 forward reaction, assay at [Pseudomonas aeruginosa, Acinetobacter lwoffii]
Ki (mM): Ki values for isophthalate with different isozymes from differently grown strains in forward and reverse reactions, overview [Pseudomonas aeruginosa]; Ki values for isophthalate with isozyme from differently grown strains in forward and reverse reactions, overview [Acinetobacter lwoffii]

Consalvi, V.; Chiaraluce, R.; Politi, L.; Vaccaro, R.; De Rosa, M.; Scandurra, R. Extremely thermostable glutamate dehydrogenase from the hyperthermophilic archaebacterium Pyrococcus furiosus (1991), Eur. J. Biochem., 202, 1189-1196.
Organisms: Pyrococcus furiosus
Substrates and products: 2-aminopentanoate + H2O + NADP+ <=> 2-oxopentanoate + NH3 + NADPH + H+ (activity with 2-oxovalerate amd 2-aminopentanoate is 25% and 17% compared to the activity with 2-oxoglutarate and L-glutamate); 2-oxoglutarate + NH3 + NADH + H+ -> L-glutamate + H2O + NAD+ (weak activity); L-glutamate + H2O + NADP+ <=> 2-oxoglutarate + NH3 + NADPH + H+
Cofactors: NAD+ (low activity); NADP+; NADPH
Inhibitors (-): 2-oxoglutarate (substrate inhibition above 2.0 mM); L-glutamate (substrate inhibition above 15 mM); no effect: EDTA, o-phenanthroline, sodium azide, 8-hydroxyquinoline in the concentration raneg of 1-10 mM
KM: 0.012 mM for NADPH (pH 7.6, 60°C); 0.02 mM for NADP+ (pH 7.6, 60°C); 0.36 mM for NADH (pH 7.6, 50°C); 0.6 mM for L-glutamate (pH 7.6, 60°C); 6 mM for 2-oxoglutarate (pH 7.6, 60°C)
Subunits: x * 48000, SDS-PAGE
Molecular weight: 48000 Da (x * 48000, SDS-PAGE)
pH optimum: 7.6 (assay at); 9
Temperature optimum: 60 °C (assay at); 75 °C (reductive amination); 80 °C (oxidation of glutamate)
pI: 4.5 (isoelectrofocusing)
Thermal stability: 90 °C (20 h, stable); 100 °C (half-life: 12 h); 110 °C (half-life: 25 min)
Stability: the purified enzyme can withstand at least three freezing (-20°C) and thawing (25°C) cycles without significant effects on activity the enzyme can be lyophilzed and stored for several months without loss of activity
Storage: 25°C, 20 mM potassium phosphate, pH 6.5, containing 7 mM 2-mercaptoethanol and 10% glycerol, stable for several weeks; 4°C, 20 mM potassium phosphate, pH 6.5, containing 7 mM 2-mercaptoethanol and 10% glycerol, stable for several weeks

Sun, M.M.; Tolliday, N.; Vetriani, C.; Robb, F.T.; Clark, D.S. Pressure-induced thermostabilization of glutamate dehydrogenase from the hyperthermophile Pyrococcus furiosus (1999), Protein Sci., 8, 1056-1063.
Organisms: Pyrococcus furiosus
Substrates and products: L-glutamate + H2O + NADP+ -> 2-oxoglutarate + NH3 + NADPH + H+
pH optimum: 8 (assay at)
Temperature optimum: 85 °C (assay at)
Thermal stability: 105 °C (half-life: 13 min at 5 atm, 170 min at 275 atm, 360 min at 500 atm, 470 min at 750 atm, recombinant enzyme)
Stability: elevated pressures up to 750 atm have a strong stabilizing effect on two extremely thermophilic glutamate dehydrogenases: the native enzyme from the hyperthermophile Pyrococcus furiosus, and a recombinant mutant enzyme containing an extra tetrapeptide at the C-terminus. The presence of the tetrapeptide greatly destabilizes the recombinant mutant at ambient pressure; however, the destabilizing effect is largely reversed by the application of pressure. Destabilization is due to weakened intersubunit ion-pair interactions induced by thermal fluctuations of the tetrapeptide. For both enzymes, the stabilizing effect of pressure increases with temperature as well as pressure, reaching 36fold for recombinant enzyme at 105°C and 750 atm
Purification: recombinant enzyme

Wakamatsu, T.; Higashi, C.; Ohmori, T.; Doi, K.; Ohshima, T. Biochemical characterization of two glutamate dehydrogenases with different cofactor specificities from a hyperthermophilic archaeon Pyrobaculum calidifontis (2013), Extremophiles, 17, 379-389.
Organisms: Pyrobaculum calidifontis, Pyrobaculum calidifontis JCM 11548
Natural substrates and products: L-glutamate + H2O + NADP+ <=> 2-oxoglutarate + NH3 + NADPH + H+ [Pyrobaculum calidifontis, Pyrobaculum calidifontis JCM 11548]
Substrates and products: the enzyme also shows low activity with NAD+/NADH, 17% and 7% of the activity with NADP+ and NADPH, respectively. The enzyme also shows low activity with L-norvaline as substrates for oxidative deamination, and with 2-oxovalerate and 2-oxobutyrate for reducive amination, substrate specificity, overview. No activity with L-glutamine, L-alanine, L-aspartate, L-cysteine, L-serine, L-lysine, L-phenylalanine, and L-tryptophan, or with 2-oxoisocaproate, 2-oxocaproate, and pyruvate [Pyrobaculum calidifontis, Pyrobaculum calidifontis JCM 11548]
Cofactors: low activity with NAD+/NADH [Pyrobaculum calidifontis]; NADP+ [Pyrobaculum calidifontis]; NADPH [Pyrobaculum calidifontis]
KM: 0.017 mM for NADPH (pH 9.5, 50°C, recombinant enzyme) [Pyrobaculum calidifontis]; 0.035 mM for NADP+ (pH 10.5, 50°C, recombinant enzyme) [Pyrobaculum calidifontis]; 1.7 mM for 2-oxoglutarate (pH 9.5, 50°C, recombinant enzyme) [Pyrobaculum calidifontis]; 2.2 mM for NH3 (pH 9.5, 50°C, recombinant enzyme) [Pyrobaculum calidifontis]; 3.4 mM for L-glutamate (pH 10.5, 50°C, recombinant enzyme) [Pyrobaculum calidifontis]
kcat: 9.9 s-1 for NADP+ (pH 10.5, 50°C, recombinant enzyme) [Pyrobaculum calidifontis]; 13 s-1 for L-glutamate (pH 10.5, 50°C, recombinant enzyme) [Pyrobaculum calidifontis]; 92 s-1 for NADPH (pH 9.5, 50°C, recombinant enzyme) [Pyrobaculum calidifontis]; 95 s-1 for 2-oxoglutarate (pH 9.5, 50°C, recombinant enzyme) [Pyrobaculum calidifontis]; 100 s-1 for NH3 (pH 9.5, 50°C, recombinant enzyme) [Pyrobaculum calidifontis]
kcat/KM: 3.8 mM-1 s-1 for L-glutamate (pH 10.5, 50°C, recombinant enzyme) [Pyrobaculum calidifontis]; 45 mM-1 s-1 for NH3 (pH 9.5, 50°C, recombinant enzyme) [Pyrobaculum calidifontis]; 56 mM-1 s-1 for 2-oxoglutarate (pH 9.5, 50°C, recombinant enzyme) [Pyrobaculum calidifontis]; 280 mM-1 s-1 for NADP+ (pH 10.5, 50°C, recombinant enzyme) [Pyrobaculum calidifontis]; 5400 mM-1 s-1 for NADPH (pH 9.5, 50°C, recombinant enzyme) [Pyrobaculum calidifontis]
Subunits: hexamer (6 * 47700, tagged recombinant enzyme, SDS-PAGE) [Pyrobaculum calidifontis]
Molecular weight: 47700 Da (6 * 47700, tagged recombinant enzyme, SDS-PAGE) [Pyrobaculum calidifontis]; 270000 Da (gel filtration, tagged recombinant enzyme) [Pyrobaculum calidifontis]
pH optimum: 9 (reductive deamination) [Pyrobaculum calidifontis]; 9.5 (oxidative deamination) [Pyrobaculum calidifontis]
Temperature optimum: 50 °C (assay at) [Pyrobaculum calidifontis]
pH stability: 4.5-9.5 (Pcal_1606 retains more than 80% of its activity after incubation for 30 min at pH 4.5-9.5 at 50°C) [Pyrobaculum calidifontis]
Thermal stability: 90 °C (Pcal_1606 retains full activity after incubation for 10 min at temperatures up to 90°C) [Pyrobaculum calidifontis]
Cloning: gene pcal_1606, DNA and amino acid sequence determination and analysis, phylogenetic analysis, expression of N-terminally Met-Ala-Ser-tagged and C-terminally His6-tagged enzyme in Eschericia coli strain Rosetta(DE3) [Pyrobaculum calidifontis]
Purification: recombinant N-terminally Met-Ala-Ser-tagged and C-terminally His6-tagged enzyme from Eschericia coli strain Rosetta(DE3) by affinity chromatography and gel filtration [Pyrobaculum calidifontis]

Enzyme: EC 1.4.1.4: glutamate dehydrogenase (NADP+).
Thykaer 2008, Names used: GdhA [Penicillium chrysogenum]; NADPH-dependent glutamate dehydrogenase [Penicillium chrysogenum]
Souza 2007, Protein: P28724
Souza 2007, Names used: NADP-GDH
Joshi 2009, Names used: NADP-GDH; NADP-glutamate dehydrogenase
Choi 2008, Names used: glutamate dehydrogenase; hGDH
Choudhury 2008, Names used: glutamate dehydrogenase; NADP-GDH
Thykaer 2009, Names used: glutamate dehydrogenase
Vamsee-Krishna 2008, Protein: strain ISP4, when grown on isophthalate, Acinetobacter lwoffii strain ISP4, Pseudomonas aeruginosa strain PP4 and Pseudomonas strain PPD show activity of NADP-dependent GDH, while cells grown on glucose, 2fold yeast extract-tryptone broth (2YT) or glutamate show activities of both NAD-dependent GDH and NADP-GDH [Acinetobacter lwoffii]; strain PP4, when grown on isophthalate, Acinetobacter lwoffii strain ISP4, Pseudomonas aeruginosa strain PP4 and Pseudomonas strain PPD show activity of NADP-dependent GDH, while cells grown on glucose, 2fold yeast extract-tryptone broth (2YT) or glutamate show activities of both NAD-dependent GDH and NADP-GDH; strain PPD, when grown on isophthalate, Acinetobacter lwoffii strain ISP4, Pseudomonas aeruginosa strain PP4 and Pseudomonas strain PPD show activity of NADP-dependent GDH, while cells grown on glucose, 2fold yeast extract-tryptone broth (2YT) or glutamate show activities of both NAD-dependent GDH and NADP-GDH [Pseudomonas aeruginosa]
Vamsee-Krishna 2008, Names used: GdhA (activity staining, inhibition and thermal stability studies indicate the carbon source-dependent presence of three (GDHA, GDHB and GDHC) forms of NADP-GDH in Pseudomonas aeruginosa strain PPD) [Pseudomonas aeruginosa]; GDHB (activity staining, inhibition and thermal stability studies indicate the carbon source-dependent presence of three (GDHA, GDHB and GDHC) forms of NADP-GDH in Pseudomonas aeruginosa strain PPD) [Pseudomonas aeruginosa]; GDHC (activity staining, inhibition and thermal stability studies indicate the carbon source-dependent presence of three (GDHA, GDHB and GDHC) forms of NADP-GDH in Pseudomonas aeruginosa strain PPD) [Pseudomonas aeruginosa]; GDHI (activity staining, inhibition and thermal stability studies indicate the carbon source-dependent presence of two (GDHI and GDHII) forms of NADP-GDH in Pseudomonas aeruginosa strain PP4) [Pseudomonas aeruginosa]; GDHII (activity staining, inhibition and thermal stability studies indicate the carbon source-dependent presence of two (GDHI and GDHII) forms of NADP-GDH in Pseudomonas aeruginosa strain PP4) [Pseudomonas aeruginosa]; GDHP (activity staining, inhibition and thermal stability studies indicate the carbon source-dependent presence of one GDHP form of NADP-GDH in Acinetobacter lwoffii strain ISP4) [Acinetobacter lwoffii]; NADP-glutamate dehydrogenase [Pseudomonas aeruginosa, Acinetobacter lwoffii]
Rodriguez-Saiz 2009, Protein: gdhA (C6EVR5)
Rodriguez-Saiz 2009, Names used: GDH; glutamate dehydrogenase
Choudhury 2009, Protein: GDH from Aspergillus terreus is kinetically distinct from GDH of Aspergilli niger [Aspergillus niger, Aspergillus terreus]
Choudhury 2009, Names used: NADP-glutamate dehydrogenase [Aspergillus niger, Aspergillus terreus]
Qiu 2009, Protein: four putative GDH genes (OsGDH1-4) are present in the rice genome. The GDH sequences from rice and other species can be classified into two types (I and II). OsGDH1-3 belong to type II genes, whereas OsGDH4 belong to type I like gene
Qiu 2009, Names used: glutamate dehydrogenase; OsGDH4
Sharkey 2009, Names used: EcGDH; glutamate dehydrogenase
Harper 2010, Protein: MSMEG_5442 (A0R3E3) (gene msmeg_5442)
Harper 2010, Names used: GDH1; NADP+ - dependant-glutamate dehydrogenase; NADP+-Gdh
De Angelis 2010, Protein: Q2WCS9 [Lactiplantibacillus plantarum, Lactiplantibacillus plantarum DPPMA49]
De Angelis 2010, Names used: NADP-GDH [Lactiplantibacillus plantarum]; NADP-glutamate dehydrogenase [Lactiplantibacillus plantarum]
Vamsee-Krishna 2010, Protein: ISP4 [Acinetobacter lwoffii]
Vamsee-Krishna 2010, Names used: GDHI [Pseudomonas aeruginosa]; GDHI' [Acinetobacter lwoffii]; NADP-GDH [Pseudomonas aeruginosa, Acinetobacter lwoffii]
Wakamatsu 2013a, Protein: Pcal_1606 (A3MWK6) (genes pcal_1031 and pcal_1606) [Pyrobaculum calidifontis, Pyrobaculum calidifontis JCM 11548]
Wakamatsu 2013a, Names used: L-glutamate dehydrogenase [Pyrobaculum calidifontis]; Pcal_1606 [Pyrobaculum calidifontis]